Medium-chain length Polyhydroxyalkanoate growing. (cpd16752) in ModelSEED biochemistry

formula R, charge 0, mass 1.0

BiGG mclPHAg

Formed in:
- CoA + C10:0-Medium-chain length Polyhydroxyalkanoate. <=> Medium-chain length Polyhydroxyalkanoate growing. + (R)-Hydroxydecanoyl-CoA (rxn12759)
- CoA + C12:0-Medium-chain length Polyhydroxyalkanoate. <=> Medium-chain length Polyhydroxyalkanoate growing. + (R)-3-Hydroxydodecanoyl-CoA (rxn12760)
- CoA + C12:1-Medium-chain length Polyhydroxyalkanoate. <=> Medium-chain length Polyhydroxyalkanoate growing. + (R)-Hydroxydodecanoyl-5-en-CoA (rxn12761)
- CoA + C14:0-Medium-chain length Polyhydroxyalkanoate. <=> Medium-chain length Polyhydroxyalkanoate growing. + (R)-3-hydroxytetradecanoyl-coa (rxn12762)
- CoA + C14:1-Medium-chain length Polyhydroxyalkanoate. <=> Medium-chain length Polyhydroxyalkanoate growing. + (R)-3-hydroxy-cis-myristol-7-eoyl-CoA (rxn12763)
- CoA + C6:0-Medium-chain length Polyhydroxyalkanoate <=> Medium-chain length Polyhydroxyalkanoate growing. + (R)-Hydroxyhexanoyl-CoA (rxn12764)
- CoA + C8:0-Medium-chain length Polyhydroxyalkanoate. <=> Medium-chain length Polyhydroxyalkanoate growing. + (R)-Hydroxyoctanoyl-CoA (rxn12765)